Reaction: dTDP-4-oxo-2,6-dideoxy-D-glucose:NADP+ 3-oxidoreductase
KEGG reaction R05526

Equation
dTDP-3,4-dioxo-2,6-dideoxy-D-glucose + NADPH + H+ <=> dTDP-4-oxo-2,6-dideoxy-D-glucose + NADP+

Compounds
  NADPH (C00005, C21H30N7O17P3)
  NADP+ (C00006, C21H29N7O17P3)
  H+ (C00080, H)
  dTDP-3,4-dioxo-2,6-dideoxy-D-glucose (C06620, C16H22N2O14P2)
  dTDP-4-oxo-2,6-dideoxy-D-glucose (C11922, C16H24N2O14P2)

Substrate-product pairs
  NADPH / NADP+ (RC00001)
  dTDP-3,4-dioxo-2,6-dideoxy-D-glucose / dTDP-4-oxo-2,6-dideoxy-D-glucose (RC00897)

Pathways
  Polyketide sugar unit biosynthesis (map00523)
  Metabolic pathways (map01100)
  Biosynthesis of secondary metabolites (map01110)
  Biosynthesis of nucleotide sugars (map01250)

Modules
  dTDP-L-olivose biosynthesis (M00801)
  dTDP-D-forosamine biosynthesis (M00802)

Enzymes
  dTDP-3,4-didehydro-2,6-dideoxy-alpha-D-glucose 3-reductase (EC 1.1.1.384)

Orthologs
  dTDP-3,4-didehydro-2,6-dideoxy-alpha-D-glucose 3-reductase (spnN, oleW, K13327)

Cross-references
  RHEA: 44627
